RHEA:89031: (E)-ethyltryptazolone = (Z)-ethyltryptazolone

Left side:
- (E)-ethyltryptazolone: CHEBI:747683; formula C14H12N2O2, charge 0
Right side:
- (Z)-ethyltryptazolone: CHEBI:747684; formula C14H12N2O2, charge 0
Status: preliminary, chemically balanced.
Comment: This reaction can occur spontaneously. No direct experimental evidence.
Specific form of: an (E)-alkyltryptazolone = an (Z)-alkyltryptazolone (RHEA:88379)

Literature: PMID:41429352, PMID:34099916
